RBM3 (RNA binding motif (RNP1, RRM) protein 3)
Signalling relations curated in SPIKE. Organism: Homo sapiens.

Interacts with: HNRNPK (IP) [PMID 16713569]; HNRNPA2B1 (Y2H) [PMID 15518812]; VCL (IP) [PMID 16189514]